Curated chemical-gene interactions, Comparative Toxicogenomics Database
Organism: Homo sapiens

The compound affects the expression of mRNA:
- HLA-E, MR1 (PMID 25811541)

Compound: Lincomycin (MeSH D008034)
